MNXR186516: reaction in the MetaNetX namespace

Reaction: formaldehyde + Flavin + 1,7-dimethylxanthine + H2O = caffeine + Reduced flavin + O2
Not balanced or not checked.
Compounds:
- formaldehyde (MNXM1364673; chebi:16842), CH2O, charge 0, SMILES [H]C([H])=O
- Flavin (MNXM729101; seedM:cpd11630), C12H9N4O2*, charge 0, SMILES [*]N1C2=CC(C)=C(C)C=C2N=C2C(=O)NC(=O)N=C21
- 1,7-dimethylxanthine (MNXM758; chebi:25858), C7H8N4O2, charge 0, SMILES CN1C=NC2=C1C(=O)N(C)C(=O)N2
- H2O (WATER; mnx:WATER), H2O, charge 0, SMILES [H]O[H]
- caffeine (MNXM680; chebi:27732), C8H10N4O2, charge 0, SMILES CN1C=NC2=C1C(=O)N(C)C(=O)N2C
- Reduced flavin (MNXM728242; seedM:cpd21035), C12H11N4O2*, charge 0, SMILES [*]N1C2=CC(C)=C(C)C=C2NC2C(=O)NC(=O)N=C21
- O2 (MNXM735438; chebi:15379), O2, charge 0, SMILES O=O

The same reaction in each source database:
- ModelSEED rxn45808: O2 + Caffeine + Reduced flavin = H2O + Formaldehyde + H+ + Paraxanthine + Flavin
